MNXR189285: Very-Long-Chain 3-Oxoacyl Coenzyme A Reductase

Reaction: (3R)-hydroxyhexacosanoyl-CoA (MNXM1105926) + NADP(+) (MNXM5) = 3-oxohexacosanoyl-CoA (MNXM1106079) + H(+) (MNXM1) + NADPH (MNXM738702)
Mass and charge balanced.
Compounds:
- (3R)-hydroxyhexacosanoyl-CoA (MNXM1105926; chebi:76378), C47H82N7O18P3S, charge -4, SMILES CCCCCCCCCCCCCCCCCCCCCCC[C@@H](O)CC(=O)SCCNC(=O)CCNC(=O)[C@H](O)C(C)(C)COP(=O)([O-])OP(=O)([O-])OC[C@H]1O[C@@H](N2C=NC3=C2N=CN=C3N)[C@H](O)[C@@H]1OP(=O)([O-])[O-]
- NADP(+) (MNXM5; chebi:58349), C21H25N7O17P3, charge -3, SMILES NC(=O)C1=CC=C[N+]([C@@H]2O[C@H](COP(=O)([O-])OP(=O)([O-])OC[C@H]3O[C@@H](N4C=NC5=C4N=CN=C5N)[C@H](OP(=O)([O-])[O-])[C@@H]3O)[C@@H](O)[C@H]2O)=C1
- 3-oxohexacosanoyl-CoA (MNXM1106079; chebi:73980), C47H80N7O18P3S, charge -4, SMILES CCCCCCCCCCCCCCCCCCCCCCCC(=O)CC(=O)SCCNC(=O)CCNC(=O)[C@H](O)C(C)(C)COP(=O)([O-])OP(=O)([O-])OC[C@H]1O[C@@H](N2C=NC3=C2N=CN=C3N)[C@H](O)[C@@H]1OP(=O)([O-])[O-]
- H(+) (MNXM1; mnx:PROTON), H, charge 1, SMILES [H+]
- NADPH (MNXM738702; chebi:57783), C21H26N7O17P3, charge -4, SMILES NC(=O)C1=CN([C@@H]2O[C@H](COP(=O)([O-])OP(=O)([O-])OC[C@H]3O[C@@H](N4C=NC5=C4N=CN=C5N)[C@H](OP(=O)([O-])[O-])[C@@H]3O)[C@@H](O)[C@H]2O)C=CC1
EC numbers: 1.1.1.-; 1.1.1.330 (very-long-chain 3-oxoacyl-CoA reductase)

The same reaction in each source database:
- BiGG HMR_2217 (Very-Long-Chain 3-Oxoacyl Coenzyme A Reductase): Nicotinamide adenine dinucleotide phosphate + 3-Hydroxyhexacosanoyl Coenzyme A = H+ + Nicotinamide adenine dinucleotide phosphate - reduced + 3 Oxohexacosyl CoA C47H80N7O18P3S
- MetaCyc RXN-13301: (3R)-3-hydroxycerotoyl-CoA + NADP+ <= 3-oxocerotoyl-CoA + NADPH + H+
- Rhea 39207: 3-oxohexacosanoyl-CoA + NADPH + H(+) = (3R)-hydroxyhexacosanoyl-CoA + NADP(+)
- ModelSEED rxn23536 (3-oxo-cerotoyl-CoA reductase; RXN-13301.c): NADP + (3R)-3-hydroxy-cerotoyl-CoA = NADPH + H+ + 3-oxo-cerotoyl-CoA
- ModelSEED rxn23564 (3-oxo-cerotoyl-CoA reductase; RXN-13301.v): NADP + (3R)-3-hydroxy-cerotoyl-CoA = NADPH + H+ + 3-oxo-cerotoyl-CoA
- VMH HMR_2217: h + Nicotinamide adenine dinucleotide phosphate - reduced + 3-Oxohexacosyl-CoA => Nicotinamide adenine dinucleotide phosphate + 3-Hydroxyhexacosanoyl Coenzyme A
